L-leucine biosynthesis in Dehalococcoides mccartyi (strain ATCC BAA-2266 / KCTC 15142 / 195) (Dehalococcoides ethenogenes (strain 195))

Class: Amino-acid biosynthesis

Sub-pathway: L-leucine from 3-methyl-2-oxobutanoate
Step 3 of 4: 3-isopropylmalate dehydrogenase, gene leuB (DET0826), UniProt Q3Z896, EC 1.1.1.85
  (2R,3S)-3-isopropylmalate + NAD(+) = 4-methyl-2-oxopentanoate + CO2 + NADH [RHEA:32271]
  Cofactors: Mg(2+), Mn(2+)
  Location: Cytoplasm
  Function: Catalyzes the oxidation of 3-carboxy-2-hydroxy-4-methylpentanoate (3-isopropylmalate) to 3-carboxy-4-methyl-2-oxopentanoate. The product decarboxylates to 4-methyl-2 oxopentanoate.
  Evidence for the pathway: by sequence model
